Itgb1 (MGI:MGI:96610)
GO-CAM causal activity model. Organism: Mus musculus.

Annotated activities:
- Itgb1 has integrin binding; input Itga5 [physical interaction: PMID 8601592]
- Itgb1 has integrin binding; input Itga6 [physical interaction: PMID 1833411]
- Itgb1 acts causally upstream of or within negative regulation of Rho protein signal transduction [genetic interaction: PMID 22357865]
- Itgb1 acts causally upstream of or within cell migration involved in sprouting angiogenesis (occurs in retina blood vessel; results in movement of blood vessel endothelial cell) [mutant phenotype: PMID 16424942]
- Itgb1 acts causally upstream of or within cell fate specification (results in specification of cardiac muscle myoblast) [mutant phenotype: PMID 9004034]
- Itgb1 acts causally upstream of or within G1/S transition of mitotic cell cycle (occurs in chondrocyte) [mutant phenotype: PMID 12957148]
- Itgb1 acts causally upstream of or within cell-matrix adhesion [genetic interaction: PMID 17099249]
- Itgb1 acts causally upstream of or within visual learning [genetic interaction: PMID 22357865]
- Itgb1 acts causally upstream of or within formation of radial glial scaffolds (occurs in cerebral cortex) [mutant phenotype: PMID 21185282]
- Itgb1 acts causally upstream of or within cardiac muscle cell differentiation (results in acquisition of features of cardiac muscle myoblast) [mutant phenotype: PMID 9004034]
- Itgb1 acts causally upstream of or within dendrite morphogenesis [genetic interaction: PMID 22357865]
- Itgb1 acts causally upstream of or within primordial germ cell migration (occurs in primordial germ cell of gonad; results in movement of primordial germ cell) [mutant phenotype: PMID 10079228]
- Itgb1 acts causally upstream of or within axon extension (occurs in main olfactory bulb) [mutant phenotype: PMID 12879062]
- Itgb1 acts causally upstream of or within cell migration (results in movement of fibroblast) [mutant phenotype: PMID 9553049]
- Itgb1 acts causally upstream of or within calcium-independent cell-matrix adhesion [sequence orthology: GO_REF:0000008]
- Itgb1 acts causally upstream of or within cell-matrix adhesion (occurs in cerebral cortex) [mutant phenotype: PMID 21185282]
- Itgb1 acts causally upstream of or within in utero embryonic development [mutant phenotype: PMID 7544313]
- Itgb1 acts causally upstream of or within regulation of cell cycle (occurs in chondrocyte) [mutant phenotype: PMID 14522949]
- Itgb1 acts causally upstream of or within positive regulation of cell population proliferation [mutant phenotype: PMID 15056720]
- Itgb1 acts causally upstream of or within cardiac muscle tissue development (results in development of cardiac muscle tissue) [mutant phenotype: PMID 9553049]
- Itgb1 acts causally upstream of or within positive regulation of apoptotic process [sequence orthology: GO_REF:0000008]
- Itgb1 acts causally upstream of or within neuron projection development [mutant phenotype: PMID 19118221]
- Itgb1 acts causally upstream of or within sarcomere organization (occurs in cardiac muscle tissue; occurs in cardiac muscle myoblast) [mutant phenotype: PMID 9004034]
- Itgb1 acts causally upstream of or within negative regulation of cell differentiation (occurs in cerebellum external granule cell layer) [mutant phenotype: PMID 15056720]
- Itgb1 has protein binding; input Fbxo2 [physical interaction: PMID 15723043]
- Itgb1 has protein binding; input Itga5 [physical interaction: PMID 12904471]
- Itgb1 has protein binding; input Itga3 [physical interaction: PMID 12904471]
- Itgb1 has protein binding; input Abl2 [physical interaction: PMID 22357865]
- Itgb1 has protein binding; input Nmrk2 [physical interaction: PMID 10613898]
- Itgb1 has protein binding; input Epb41l5 [physical interaction: PMID 18794329]
Other statements:
- Itgb1 (contributes to laminin binding) [direct assay: PMID 1839357]
- Itgb1 (located in cell surface (part of 2-cell stage embryo)) [direct assay: PMID 8306881]
- Itgb1 (located in cell surface) [sequence orthology: PMID 23620790]
- Itgb1 (located in dendritic spine) [direct assay: PMID 22357865]
- Itgb1 (located in external side of plasma membrane (part of fibroblast)) [direct assay: PMID 9553049]
- Itgb1 (located in external side of plasma membrane) [direct assay: PMID 20103531]
- Itgb1 (located in focal adhesion) [sequence orthology: PMID 29162887]
- Itgb1 (located in intercalated disc) [direct assay: PMID 11732910]
- Itgb1 (located in neuromuscular junction (part of cell of skeletal muscle)) [direct assay: PMID 9415431]
- Itgb1 (located in neuromuscular junction) [sequence orthology: GO_REF:0000008]
- Itgb1 (located in plasma membrane) [direct assay: PMID 14522949]
- Itgb1 (located in sarcolemma (part of cell of skeletal muscle; part of intercostal muscle)) [direct assay: PMID 9415431]
- Itgb1 (located in sarcolemma (part of cell of skeletal muscle; part of tongue muscle)) [direct assay: PMID 9415431]
- Itgb1 (located in sarcolemma) [sequence orthology: GO_REF:0000008]
- Itgb1 (located in synapse) [direct assay: PMID 12904471]
- Itgb1 (located in synaptic membrane (part of hippocampal neuron)) [direct assay: PMID 22357865]
- Itgb1 (part of integrin alpha7-beta1 complex (part of skeletal muscle tissue)) [direct assay: PMID 18611855]
- Itgb1 (part of integrin alpha7-beta1 complex) [physical interaction: PMID 1839357]
- Itgb1 (part of signaling receptor complex) [sequence orthology: PMID 23382219]